# ctc to fin operon

Organism: Bacillus subtilis 168
Source: SubtiWiki

Genes in order:
1. ctc (BSU_00520): ribosomal protein BL25
2. spoVC (BSU_00530)
3. fin (BSU_00540): feedback inhibitor of SigF activity

Sigma factor: sigA, sigB
Negative regulation: stringent response
